MNXR149452: R06255

Reaction: 2 stercobilinogen + O2 = 2 L-Urobilin + 2 H2O
Mass and charge balanced.
Compounds:
- stercobilinogen (MNXM1369012; chebi:36479), C33H48N4O6, charge 0, SMILES CCC1C(=O)NC(CC2=C(C)C(CCC(=O)O)=C(CC3=C(CCC(=O)O)C(C)=C(CC4NC(=O)C(C)C4CC)N3)N2)C1C
- O2 (MNXM735438; chebi:15379), O2, charge 0, SMILES O=O
- L-Urobilin (MNXM741533; keggC:C05793), C33H46N4O6, charge 0, SMILES CCC1C(=O)NC(CC2=N/C(=C/C3=C(CCC(=O)O)C(C)=C(CC4NC(=O)C(C)C4CC)N3)C(CCC(=O)O)=C2C)C1C
- H2O (WATER; mnx:WATER), H2O, charge 0, SMILES [H]O[H]

The same reaction in each source database:
- KEGG R06255: 2 L-Urobilinogen + Oxygen <=> 2 L-Urobilin + 2 H2O
- ModelSEED rxn04149 (R06255): O2 + 2 L-Urobilinogen = 2 H2O + 2 L-Urobilin
